Organism: Escherichia coli K-12 MG1655
EC: 4.4.1.21
General function: Involved in catalytic activity
Specific function: Involved in the synthesis of autoinducer 2 (AI-2) which is secreted by bacteria and is used to communicate both the cell density and the metabolic potential of the environment. The regulation of gene expression in response to changes in cell density is called quorum sensing. Catalyzes the transformation of S-ribosylhomocysteine (RHC) to homocysteine (HC) and 4,5- dihydroxy-2,3-pentadione (DPD)

## Reactions
S-ribosyl-L-homocysteine => Homocysteine + autoinducer 2

## Metabolites
S-ribosyl-L-homocysteine; (4S)-4,5-Dihydroxypentan-2,3-dione; 4,5-Dihydroxy-2,3-pentanedione; autoinducer 2; Homocysteine; L-Homocysteine; S-Ribosyl-L-homocysteine

## Gene Ontology
Function: binding; catalytic activity; cation binding; ion binding; iron ion binding; metal ion binding; transition metal ion binding
Process: biological regulation; homeostasis of number of cells; homeostasis of number of cells in a free-living population; homeostatic process; quorum sensing; regulation of biological quality

## References
PMID 9278503, PMID 7567469, PMID 16738553, PMID 9298646, PMID 1409590, PMID 9618536, PMID 9990077, PMID 9205837

Protein: S-ribosylhomocysteine lyase (luxS, b2687, UniProt P45578); also called AI-2 synthesis protein, Autoinducer-2 production protein luxS